A KEGG ortholog group

[Functional classification]
* KEGG Orthology (KO) > Brite Hierarchies > Protein families: signaling and cellular processes > Cytokines and neuropeptides
* Cytokines and neuropeptides > Cytokines > Interferons

This ortholog is interferon tau.
KEGG ortholog K27353
Symbol: IFNT

[Cross-references]
* GO: 0005132

[References]
* Imakawa K et al. Interferon-like sequence of ovine trophoblast protein secreted by embryonic trophectoderm. Nature 330:377-9 (1987) PMID:2446135
